Reaction: urocortisone:NAD+ oxidoreductase (B-specific)
KEGG reaction R04829

Equation
Tetrahydrocortisone + NAD+ <=> 17alpha,21-Dihydroxy-5beta-pregnane-3,11,20-trione + NADH + H+

Compounds
* NAD+ (C00003, C21H28N7O14P2)
* NADH (C00004, C21H29N7O14P2)
* H+ (C00080, H)
* 17alpha,21-Dihydroxy-5beta-pregnane-3,11,20-trione (C05469, C21H30O5)
* Tetrahydrocortisone (C05470, C21H32O5)

Substrate-product pairs
* NAD+ / NADH (RC00001)
* 17alpha,21-Dihydroxy-5beta-pregnane-3,11,20-trione / Tetrahydrocortisone (RC00144)

Pathways
* Steroid hormone biosynthesis (map00140)
* Metabolic pathways (map01100)

Enzymes
* 3alpha-hydroxysteroid 3-dehydrogenase (Si-specific) (EC 1.1.1.50)

Orthologs
* 3alpha-hydroxysteroid 3-dehydrogenase / chlordecone reductase (AKR1C4, K00037): human AKR1C4
